Organism: Mus musculus
Source: MouseCyc (gene list; steps from MetaCyc)

Genes (6): Gpi1, Mpi, Pmm1, Pmm2, Gmppb, Gmppa

The pathway described above is: GDP-mannose biosynthesis I

Identifier: PWY-5657
